MNXR114541: reaction in the MetaNetX namespace

Reaction: NADH (MNXM10) + 5-epi-valiolone 7-phosphate (MNXM146511) + 3 H(+) (MNXM1) = 5-epi-Valiolol 7-phosphate (MNXM164339) + NAD(+) (MNXM8)
Mass and charge balanced.
Compounds:
- NADH (MNXM10; chebi:57945), C21H27N7O14P2, charge -2, SMILES NC(=O)C1=CN([C@@H]2O[C@H](COP(=O)([O-])OP(=O)([O-])OC[C@H]3O[C@@H](N4C=NC5=C4N=CN=C5N)[C@H](O)[C@@H]3O)[C@@H](O)[C@H]2O)C=CC1
- 5-epi-valiolone 7-phosphate (MNXM146511; chebi:87125), C7H11O9P, charge -2, SMILES O=C1C[C@@](O)(COP(=O)([O-])[O-])[C@@H](O)[C@H](O)[C@H]1O
- H(+) (MNXM1; mnx:PROTON), H, charge 1, SMILES [H+]
- 5-epi-Valiolol 7-phosphate (MNXM164339; chebi:176913), C7H15O9P, charge 0, SMILES O=P(O)(O)OC[C@]1(O)C[C@@H](O)[C@H](O)[C@@H](O)[C@@H]1O
- NAD(+) (MNXM8; chebi:57540), C21H26N7O14P2, charge -1, SMILES NC(=O)C1=CC=C[N+]([C@@H]2O[C@H](COP(=O)([O-])OP(=O)([O-])OC[C@H]3O[C@@H](N4C=NC5=C4N=CN=C5N)[C@H](O)[C@@H]3O)[C@@H](O)[C@H]2O)=C1
EC numbers: 1.1.1.-

The same reaction in each source database:
- KEGG R11243: 5-epi-Valiolone 7-phosphate + NADH + H+ <=> 5-epi-Valiolol 7-phosphate + NAD+
